ARL14 (Homo sapiens): relations recorded in Comparative Toxicogenomics Database

ARL14 is affected by 17beta-estradiol [PMID 31614463]; Lactic Acid [PMID 30851411]; Lasiocarpine [PMID 32234424, 35690182]; N(alpha)-methyl-L-tryptophan [PMID 31054353]; N-Nitrosopyrrolidine [PMID 32234424, 35690182]; O-methyleugenol [PMID 32234424, 35690182]; S-(1,2-dichlorovinyl)-L-cysteine [PMID 35811015]; Zinc deficiency [PMID 18593933]; aflatoxin B1 [PMID 20106945, 22100608, 27153756, 32234424, 35690182]; benzo[a]pyrene [PMID 27901495, 32234424, 35690182]; bis(2-chloroethyl) sulfide [PMID 25102026]; calcitriol [PMID 16002434]; clothianidin [PMID 35690182]; cyclosporin A [PMID 27989131]; cylindrospermopsin [PMID 24921660]; formaldehyde [PMID 20655997]; hydrogen peroxide [PMID 20044591]; lipopolysaccharide [PMID 35811015]; paracetamol [PMID 21420995]; propanal [PMID 26079696]; silicon dioxide [PMID 23806026, 25351596]; valproic acid [PMID 28001369, 29154799]; zoledronic acid [PMID 24714768].